VEGFR2 (Vascular endothelial growth factor receptor 1, FLT1, UniProt P17948)

Organism: Homo sapiens
EC: 2.7.10.1

Function:
Receptor for VEGF, VEGFB and PGF. Has a tyrosine-protein kinase activity. The VEGF-kinase ligand/receptor signaling system plays a key role in vascular development and regulation of vascular permeability. Isoform SFlt1 may have an inhibitory role in angiogenesis

Regulation:
AXL activates (+) VEGFR2